Pathway: Nitrogen metabolism
Organism: Mycobacterium sp. (strain MCS)

Class: Nitrogen metabolism

Member: Peroxynitrite isomerase 2, gene Mmcs_0421, UniProt Q1BEZ2, EC 5.99.-.-
  peroxynitrite => nitrate [RHEA:63116]
  Cofactors: heme b
  Function: Heme-binding protein able to scavenge peroxynitrite and to protect free L-tyrosine against peroxynitrite-mediated nitration, by acting as a peroxynitrite isomerase that converts peroxynitrite to nitrate. Therefore, this protein likely plays a role in peroxynitrite sensing and in the detoxification of reactive nitrogen and oxygen species (RNS and ROS, respectively). Is able to bind nitric oxide (NO) in vitro, but may act as a sensor of peroxynitrite levels in vivo.
  Evidence for the pathway: by sequence model
Member: Peroxynitrite isomerase 1, gene Mmcs_4533, UniProt Q1B397, EC 5.99.-.-
  peroxynitrite => nitrate [RHEA:63116]
  Cofactors: heme b
  Evidence for the pathway: by sequence model
